Relations of Homo sapiens MIR382 in Comparative Toxicogenomics Database, through Pathway Commons
Pathway Commons computed the links between genes from records about chemicals. Many just mean that two genes share a chemical or a treatment in the cited papers.

MIR382 has its expression controlled by CYP2A13 [PMID 26084420].
MIR382 is affected by aflatoxin B1 [PMID 26084420]; benzo[a]pyrene [PMID 27901495]; crocidolite asbestos [PMID 32311379]; hydrogen peroxide [PMID 26339600]; methylisothiazolinone [PMID 31629900]; paracetamol [PMID 26489516, 32112222]; sodium arsenite [PMID 34032870]; sporidesmin A [PMID 28193462]; valproic acid [PMID 29154799].